hexacyanoferrate III
Homo sapiens, Comparative Toxicogenomics Database, MeSH C007931

Effects on cell and tissue processes:
- hexacyanoferrate III inhibits the reaction [[[epigallocatechin gallate results in decreased activity of ENOX2 protein] which results in increased abundance of NAD] which results in increased apoptotic process], in HeLa Cells (PMID 20518072)
- hexacyanoferrate III inhibits the reaction [[[phenoxodiol results in decreased activity of ENOX2 protein] which results in increased abundance of NAD] which results in increased apoptotic process], in HeLa Cells (PMID 20518072)
